PI3-K/Akt/mTOR signaling cascade
An Immunohistochemical Study of the PTEN/AKT Pathway Involvement in Canine and Feline Mammary Tumors. Pietro Asproni, et al. Animals (Basel). 2021 Feb;11(2):365. PMC7912927, F1

The PI3-K/Akt/mTOR signaling cascade. Stimulation of receptor tyrosine kinases (RTK) and G-protein-coupled receptors (GPCR) leads to activation of PI3-K, which then synthesizes PIP3 in the membrane. Subsequently, Akt is recruited to the membrane and phosphorylated by PDK-1 and mTORC2, modified from Hu et al., 2020 [].

Possible Homo sapiens genes, matched automatically to the figure's text: PTEN, TSC2, TSC1, RHEB, MTOR, RICTOR, PDK1, ILK
